ZNF236 (Homo sapiens): relations recorded in Comparative Toxicogenomics Database
Pathway Commons computed the links between genes from records about chemicals. Many just mean that two genes share a chemical or a treatment in the cited papers.

ZNF236 has its expression controlled by NOG [PMID 27188386].
ZNF236 is affected by Arsenic [PMID 25304211]; CGP 52608 [PMID 28238834]; aflatoxin B1 [PMID 30157460]; amphotericin B [PMID 28534445]; aristolochic acid A [PMID 33212167]; benzo[a]pyrene [PMID 27901495]; butanal [PMID 26079696]; cadmium atom [PMID 35301059]; carbamazepine [PMID 25979313]; copper(II) oxide [PMID 22077320]; copper(II) sulfate [PMID 19549813]; dorsomorphin [PMID 27188386]; formaldehyde [PMID 23416264]; hydrogen peroxide [PMID 18951874]; methylmercury chloride [PMID 28001369]; phenylmercury acetate [PMID 26272509, 27188386]; sunitinib [PMID 31533062]; valproic acid [PMID 29154799].
ZNF236 is in a complex with RORA.